Regulated entity: CCKAR
Type: protein
Organism: Homo sapiens
Identifier: P32238
Protein name: Cholecystokinin receptor type A

Curated causal relations that act on it:
1. CCK (Cholecystokinin) up-regulates CCKAR by binding.
  Evidence (PMID 10368033; Homo sapiens): Cck8 interacts with nanomolar affinities with two different receptors designated cck-a and cck-b
2. Sincalide (small molecule) up-regulates the activity of CCKAR by chemical activation.
  Evidence (PMID 31160049; Homo sapiens, HEK-293A cell; Ligand-GPCR dataset): Here we systematically quantified ligand-induced interactions between 148 GPCRs and all 11 unique G alpha subunit C-termini. For each receptor, we probed chimeric G alpha subunit activation via a transforming growth factor-alpha (TGF alpha) shedding response in HEK293 cells lacking endogenous Gq/11- and G12/13- signaling.   We defined positive coupling if any member of the subfamily scored LogRAi ≥ -1 and negative coupling if all of the members scored LogRAi < -1 (Figure 3A-B). ROC analysis gives AUC = 0.78 (Figure S4A) when considering high-confidence known coupling data and suggested a threshold of LogRAi ≥ -1.0 for defining true couplings.   The score associated to this interaction has a LogRAi ≥ -1.0.